Reaction: CO2 + a 3-alkylbut-(2E)-enoyl-[ACP] = a 4-carboxy-3-alkylbut-(2E)-enoyl-[ACP]
Not balanced or not checked.
Compounds:
- CO2 (MNXM13; chebi:16526), CO2, charge 0, SMILES O=C=O
- a 3-alkylbut-(2E)-enoyl-[ACP] (MNXM1563455; rheaG:19172)
- a 4-carboxy-3-alkylbut-(2E)-enoyl-[ACP] (MNXM1563454; rheaG:19171)

The same reaction in each source database:
- Rhea: a 4-carboxy-3-alkylbut-(2E)-enoyl-[ACP] + H(+) = a 3-alkylbut-(2E)-enoyl-[ACP] + CO2

Names: 4-carboxy-3-alkylbut-2-enoyl-[ACP] decarboxylase
EC numbers: 4.1.1.125 (4-carboxy-3-alkylbut-2-enoyl-[ACP] decarboxylase)
Source identifiers: Rhea 78991
MetaNetX MNXR202942
